(R)-pantothenate biosynthesis in Gloeothece citriformis (strain PCC 7424) (Cyanothece sp. (strain PCC 7424))

Class: Cofactor biosynthesis

Sub-pathway: beta-alanine from L-aspartate
Step 1 of 1: Aspartate 1-decarboxylase, gene panD (PCC7424_4323), UniProt B7K6Z1, EC 4.1.1.11
  L-aspartate + H(+) = beta-alanine + CO2 [RHEA:19497]
  Cofactors: pyruvate
  Location: Cytoplasm
  Evidence for the pathway: by sequence model
